Muscle, skeletal receptor tyrosine-protein kinase (gene MUSK, UniProt O15146, HMDBP01361, locus 9q31.3-q32); also called MuSK, Muscle-specific kinase receptor, Muscle-specific tyrosine-protein kinase receptor

Organism: Homo sapiens
Type: enzyme
EC: 2.7.10.1
Location: Membrane; Single-pass type I membrane protein (Potential)
General function: Involved in protein kinase activity
Specific function: Receptor tyrosine kinase that is a key mediator of agrin's action and is involved in neuromuscular junction (NMJ) organization
Domains: Pkinase_Tyr (PF07714), I-set (PF07679), Fz (PF01392)

Associated metabolites:
Adenosine triphosphate; ADP

Gene Ontology:
Component: cell part; integral to plasma membrane; membrane part; integral to membrane; intrinsic to membrane
Function: protein tyrosine kinase activity; protein kinase activity; nucleoside binding; binding; catalytic activity; transferase activity; transferase activity, transferring phosphorus-containing groups; kinase activity; purine nucleoside binding; adenyl ribonucleotide binding; transmembrane receptor protein tyrosine kinase activity; protein binding; atp binding; adenyl nucleotide binding
Process: enzyme linked receptor protein signaling pathway; transmembrane receptor protein tyrosine kinase signaling pathway; extracellular structure organization; synapse organization; protein amino acid phosphorylation; neuromuscular junction development; phosphate metabolic process; metabolic process; cellular process; cellular component organization at cellular level; cellular metabolic process; phosphorus metabolic process; signaling; signaling pathway; cell surface receptor linked signaling pathway; phosphorylation

References:
PMID 15489334, PMID 15164053, PMID 17344846, PMID 7546737, PMID 15496425